glyphosate degradation I (MetaCyc pathway)

1 reaction in ModelSEED biochemistry, ordered through shared intermediates.

1. O2 + 2 Glyphosate => 2 Glyoxalate + 2 AMPA
  unnamed reaction, rxn44737; EC 1.5.3.23

Classes: glyphosate degradation; Phosphorus Compound Metabolism; Inorganic Nutrient Metabolism; Degradation/Utilization/Assimilation